Nitrate (NO3) Transporters and Glutamate Synthase-Encoding Genes under Drought Stress in Arabidopsis: The Regulatory Role of AtbZIP62 Transcription Factor
Regulation of Nitrate (NO3) Transporters and Glutamate Synthase-Encoding Genes under Drought Stress in Arabidopsis: The Regulatory Role of AtbZIP62 Transcription Factor. Nkulu Kabange Rolly, et al. Plants (Basel). 2021 Oct;10(10):2149. PMC8537067, F2

Interplay between pyrimidine, arginine nitrogen metabolism. (A) Shows Carbamoyl phosphate as the major substrate linking the pyrimidine pathway, arginine pathway and the nitrogen metabolism. (B) Displays the Arginine biosynthesis pathway highlighting the crosstalk between nitrogen metabolism and pyrimidine biosynthesis pathway (see dotted read circle). We generated this metabolic pathway using the Kyoto Encyclopedia of Genes and Genomes (KEGG) database (https://www.genome.jp/pathway/map01100+M00052, accessed on 11 September 2021).
